Axon regeneration enabled by wfs1b Drer
GO-CAM causal activity model. Organism: Danio rerio.
Gene products: wfs1b

Activities:
1. activity of wfs1b [mutant phenotype: PMID 36527091]
   is causally upstream of or within regulation of response to endoplasmic reticulum stress [mutant phenotype: PMID 36527091]

2. activity of wfs1b [mutant phenotype: PMID 36527091]
   is causally upstream of or within axon regeneration [mutant phenotype: PMID 36527091]
Other statements:
- molecular_function
- regulation of response to endoplasmic reticulum stress
- wfs1b